Dichlorodiphenyl Dichloroethylene (part 2 of 3)
Rattus norvegicus, Comparative Toxicogenomics Database, MeSH D003633

- Dichlorodiphenyl Dichloroethylene inhibits the reaction [Dietary Fats results in increased expression of GALR1 mRNA] (PMID 28572628)
- [Dibutyl Phthalate co-treated with Diethylhexyl Phthalate co-treated with vinclozolin co-treated with prochloraz co-treated with procymidone co-treated with Linuron co-treated with epoxiconazole co-treated with Dichlorodiphenyl Dichloroethylene] results in decreased expression of GDNF mRNA (PMID 25607892)
- [Dibutyl Phthalate co-treated with Diethylhexyl Phthalate co-treated with vinclozolin co-treated with prochloraz co-treated with procymidone co-treated with Linuron co-treated with epoxiconazole co-treated with Dichlorodiphenyl Dichloroethylene] results in decreased expression of GLS mRNA (PMID 25607892)
- [Dibutyl Phthalate co-treated with Diethylhexyl Phthalate co-treated with vinclozolin co-treated with prochloraz co-treated with procymidone co-treated with Linuron co-treated with epoxiconazole co-treated with Dichlorodiphenyl Dichloroethylene] results in decreased expression of GRIA2 mRNA (PMID 25607892)
- [Dibutyl Phthalate co-treated with Diethylhexyl Phthalate co-treated with vinclozolin co-treated with prochloraz co-treated with procymidone co-treated with Linuron co-treated with epoxiconazole co-treated with Dichlorodiphenyl Dichloroethylene] results in decreased expression of GRIA4 mRNA (PMID 25607892)
- [Plasticizers co-treated with Fungicides, Industrial co-treated with Linuron co-treated with enzacamene co-treated with octylmethoxycinnamate co-treated with Dichlorodiphenyl Dichloroethylene co-treated with butylparaben co-treated with Acetaminophen] results in decreased expression of GRID2 mRNA (PMID 34383603)
- [Dibutyl Phthalate co-treated with Diethylhexyl Phthalate co-treated with vinclozolin co-treated with prochloraz co-treated with procymidone co-treated with Linuron co-treated with epoxiconazole co-treated with Dichlorodiphenyl Dichloroethylene] results in increased expression of GRIK1 mRNA (PMID 25607892)
- [Dibutyl Phthalate co-treated with Diethylhexyl Phthalate co-treated with vinclozolin co-treated with prochloraz co-treated with procymidone co-treated with Linuron co-treated with epoxiconazole co-treated with Dichlorodiphenyl Dichloroethylene] results in decreased expression of GRIK2 mRNA (PMID 25607892)
- [Dibutyl Phthalate co-treated with Diethylhexyl Phthalate co-treated with vinclozolin co-treated with prochloraz co-treated with procymidone co-treated with Linuron co-treated with epoxiconazole co-treated with Dichlorodiphenyl Dichloroethylene] results in increased expression of GRIN1 mRNA (PMID 25607892)
- [Dibutyl Phthalate co-treated with Diethylhexyl Phthalate co-treated with vinclozolin co-treated with prochloraz co-treated with procymidone co-treated with Linuron co-treated with epoxiconazole co-treated with Dichlorodiphenyl Dichloroethylene] results in increased expression of GRIN2B mRNA (PMID 25607892)
- [Plasticizers co-treated with Fungicides, Industrial co-treated with Linuron co-treated with enzacamene co-treated with octylmethoxycinnamate co-treated with Dichlorodiphenyl Dichloroethylene co-treated with butylparaben co-treated with Acetaminophen] results in decreased expression of GRIN2D mRNA (PMID 34383603)
- [Dibutyl Phthalate co-treated with Diethylhexyl Phthalate co-treated with vinclozolin co-treated with prochloraz co-treated with procymidone co-treated with Linuron co-treated with epoxiconazole co-treated with Dichlorodiphenyl Dichloroethylene] results in decreased expression of GRIP1 mRNA (PMID 25607892)
- [Dichlorodiphenyl Dichloroethylene results in decreased methylation of H19 gene] which results in increased expression of H19 mRNA (PMID 30153481, 30153481)
- [Dibutyl Phthalate co-treated with Diethylhexyl Phthalate co-treated with vinclozolin co-treated with prochloraz co-treated with procymidone co-treated with Linuron co-treated with epoxiconazole co-treated with Dichlorodiphenyl Dichloroethylene] results in increased expression of HES6 mRNA (PMID 25607892)
- [Dibutyl Phthalate co-treated with Diethylhexyl Phthalate co-treated with vinclozolin co-treated with prochloraz co-treated with procymidone co-treated with Linuron co-treated with epoxiconazole co-treated with Dichlorodiphenyl Dichloroethylene] results in increased expression of IGF2R mRNA (PMID 25607892)
- [Dibutyl Phthalate co-treated with Diethylhexyl Phthalate co-treated with vinclozolin co-treated with prochloraz co-treated with procymidone co-treated with Linuron co-treated with epoxiconazole co-treated with Dichlorodiphenyl Dichloroethylene] results in decreased expression of IL1RAPL1 mRNA (PMID 25607892)
- [Pesticides co-treated with Dichlorodiphenyl Dichloroethylene co-treated with Phthalic Acids] results in decreased expression of INHA mRNA (PMID 34000504)
- [Pesticides co-treated with Dichlorodiphenyl Dichloroethylene co-treated with Phthalic Acids] results in decreased expression of INSL3 mRNA (PMID 34000504)
- [Dichlorodiphenyl Dichloroethylene co-treated with Dietary Fats] results in increased expression of ISL1 mRNA (PMID 28572628)
- [beta-hexachlorocyclohexane co-treated with Dichlorodiphenyl Dichloroethylene] results in increased expression of JUN mRNA (PMID 18481421)
- [Plasticizers co-treated with Fungicides, Industrial co-treated with Linuron co-treated with enzacamene co-treated with octylmethoxycinnamate co-treated with Dichlorodiphenyl Dichloroethylene co-treated with butylparaben co-treated with Acetaminophen] results in decreased expression of KISS1 mRNA (PMID 34383603)
- [Pesticides co-treated with Dichlorodiphenyl Dichloroethylene co-treated with Phthalic Acids] results in decreased expression of LHCGR mRNA (PMID 34000504)
- [Dibutyl Phthalate co-treated with Diethylhexyl Phthalate co-treated with vinclozolin co-treated with prochloraz co-treated with procymidone co-treated with Linuron co-treated with epoxiconazole co-treated with Dichlorodiphenyl Dichloroethylene] results in decreased expression of LRRC7 mRNA (PMID 25607892)
- [Dibutyl Phthalate co-treated with Diethylhexyl Phthalate co-treated with vinclozolin co-treated with prochloraz co-treated with procymidone co-treated with Linuron co-treated with epoxiconazole co-treated with Dichlorodiphenyl Dichloroethylene] results in increased expression of MAGI2 mRNA (PMID 25607892)
- [Dibutyl Phthalate co-treated with Diethylhexyl Phthalate co-treated with vinclozolin co-treated with prochloraz co-treated with procymidone co-treated with Linuron co-treated with epoxiconazole co-treated with Dichlorodiphenyl Dichloroethylene] results in increased expression of MDGA2 mRNA (PMID 25607892)
- [Dichlorodiphenyl Dichloroethylene results in decreased methylation of MEG3 gene] which results in increased expression of MEG3 mRNA (PMID 30153481, 30153481)
- [Dibutyl Phthalate co-treated with Diethylhexyl Phthalate co-treated with vinclozolin co-treated with prochloraz co-treated with procymidone co-treated with Linuron co-treated with epoxiconazole co-treated with Dichlorodiphenyl Dichloroethylene] results in decreased expression of NF1 mRNA (PMID 25607892)
- [Dibutyl Phthalate co-treated with Diethylhexyl Phthalate co-treated with vinclozolin co-treated with prochloraz co-treated with procymidone co-treated with Linuron co-treated with epoxiconazole co-treated with Dichlorodiphenyl Dichloroethylene] results in decreased expression of NLGN1 mRNA (PMID 25607892)
- Dichlorodiphenyl Dichloroethylene inhibits the reaction [Dietary Fats results in increased expression of NMU mRNA] (PMID 28572628)
- Dichlorodiphenyl Dichloroethylene inhibits the reaction [Dietary Fats results in increased expression of NOS1 mRNA] (PMID 28572628)
- [Dietary Fats co-treated with Dichlorodiphenyl Dichloroethylene] results in decreased expression of NOS1 mRNA (PMID 30415545)
- [Dibutyl Phthalate co-treated with Diethylhexyl Phthalate co-treated with vinclozolin co-treated with prochloraz co-treated with procymidone co-treated with Linuron co-treated with epoxiconazole co-treated with Dichlorodiphenyl Dichloroethylene] affects the expression of NOTCH2 mRNA (PMID 25607892)
- [Dibutyl Phthalate co-treated with Diethylhexyl Phthalate co-treated with vinclozolin co-treated with prochloraz co-treated with procymidone co-treated with Linuron co-treated with epoxiconazole co-treated with Dichlorodiphenyl Dichloroethylene] results in increased expression of NOTCH3 mRNA (PMID 25607892)
- [Dibutyl Phthalate co-treated with Diethylhexyl Phthalate co-treated with vinclozolin co-treated with prochloraz co-treated with procymidone co-treated with Linuron co-treated with epoxiconazole co-treated with Dichlorodiphenyl Dichloroethylene] results in decreased expression of NOTCH4 mRNA (PMID 25607892)
- [Pesticides co-treated with Dichlorodiphenyl Dichloroethylene co-treated with Phthalic Acids] results in decreased expression of NR0B1 mRNA (PMID 34000504)
- [Plasticizers co-treated with Fungicides, Industrial co-treated with Linuron co-treated with enzacamene co-treated with octylmethoxycinnamate co-treated with Dichlorodiphenyl Dichloroethylene co-treated with butylparaben co-treated with Acetaminophen] results in decreased expression of NR3C1 mRNA (PMID 34383603)
- [Dibutyl Phthalate co-treated with Diethylhexyl Phthalate co-treated with vinclozolin co-treated with prochloraz co-treated with procymidone co-treated with Linuron co-treated with epoxiconazole co-treated with Dichlorodiphenyl Dichloroethylene] results in increased expression of NRCAM mRNA (PMID 25607892)
- [Dibutyl Phthalate co-treated with Diethylhexyl Phthalate co-treated with vinclozolin co-treated with prochloraz co-treated with procymidone co-treated with Linuron co-treated with epoxiconazole co-treated with Dichlorodiphenyl Dichloroethylene] results in decreased expression of NRG1 mRNA (PMID 25607892)
- [Dibutyl Phthalate co-treated with Diethylhexyl Phthalate co-treated with vinclozolin co-treated with prochloraz co-treated with procymidone co-treated with Linuron co-treated with epoxiconazole co-treated with Dichlorodiphenyl Dichloroethylene] results in increased expression of NRG1 mRNA (PMID 25607892)
- [Dibutyl Phthalate co-treated with Diethylhexyl Phthalate co-treated with vinclozolin co-treated with prochloraz co-treated with procymidone co-treated with Linuron co-treated with epoxiconazole co-treated with Dichlorodiphenyl Dichloroethylene] results in increased expression of NRXN1 mRNA (PMID 25607892)
- [Dibutyl Phthalate co-treated with Diethylhexyl Phthalate co-treated with vinclozolin co-treated with prochloraz co-treated with procymidone co-treated with Linuron co-treated with epoxiconazole co-treated with Dichlorodiphenyl Dichloroethylene] results in decreased expression of NRXN2 mRNA (PMID 25607892)
- [Dibutyl Phthalate co-treated with Diethylhexyl Phthalate co-treated with vinclozolin co-treated with prochloraz co-treated with procymidone co-treated with Linuron co-treated with epoxiconazole co-treated with Dichlorodiphenyl Dichloroethylene] results in decreased expression of NTRK2 mRNA (PMID 25607892)
- [Plasticizers co-treated with Fungicides, Industrial co-treated with Linuron co-treated with enzacamene co-treated with octylmethoxycinnamate co-treated with Dichlorodiphenyl Dichloroethylene co-treated with butylparaben co-treated with Acetaminophen] results in decreased expression of OXT mRNA (PMID 34383603)
- Dichlorodiphenyl Dichloroethylene inhibits the reaction [Hydrocortisone results in increased expression of PCK1 mRNA] (PMID 26647222)
- [Dibutyl Phthalate co-treated with Diethylhexyl Phthalate co-treated with vinclozolin co-treated with prochloraz co-treated with procymidone co-treated with Linuron co-treated with epoxiconazole co-treated with Dichlorodiphenyl Dichloroethylene] results in decreased expression of PGR mRNA (PMID 25607892)
- [Plasticizers co-treated with Fungicides, Industrial co-treated with Linuron co-treated with enzacamene co-treated with octylmethoxycinnamate co-treated with Dichlorodiphenyl Dichloroethylene co-treated with butylparaben co-treated with Acetaminophen] affects the expression of POMC mRNA (PMID 34383603)
- [Plasticizers co-treated with Fungicides, Industrial co-treated with Linuron co-treated with enzacamene co-treated with octylmethoxycinnamate co-treated with Dichlorodiphenyl Dichloroethylene co-treated with butylparaben co-treated with Acetaminophen] results in decreased expression of PPP1R1B mRNA (PMID 34383603)
- [Dibutyl Phthalate co-treated with Diethylhexyl Phthalate co-treated with vinclozolin co-treated with prochloraz co-treated with procymidone co-treated with Linuron co-treated with epoxiconazole co-treated with Dichlorodiphenyl Dichloroethylene] results in decreased expression of PRKN mRNA (PMID 25607892)
- [Dibutyl Phthalate co-treated with Diethylhexyl Phthalate co-treated with vinclozolin co-treated with prochloraz co-treated with procymidone co-treated with Linuron co-treated with epoxiconazole co-treated with Dichlorodiphenyl Dichloroethylene] results in increased expression of RELN mRNA (PMID 25607892)
- [Dibutyl Phthalate co-treated with Diethylhexyl Phthalate co-treated with vinclozolin co-treated with prochloraz co-treated with procymidone co-treated with Linuron co-treated with epoxiconazole co-treated with Dichlorodiphenyl Dichloroethylene] results in decreased expression of ROBO1 mRNA (PMID 25607892)
- [Dibutyl Phthalate co-treated with Diethylhexyl Phthalate co-treated with vinclozolin co-treated with prochloraz co-treated with procymidone co-treated with Linuron co-treated with epoxiconazole co-treated with Dichlorodiphenyl Dichloroethylene] results in decreased expression of RXRA mRNA (PMID 25607892)
- [Pesticides co-treated with Dichlorodiphenyl Dichloroethylene co-treated with Phthalic Acids] results in decreased expression of SCARB1 mRNA (PMID 34000504)
- Dichlorodiphenyl Dichloroethylene inhibits the reaction [Dietary Fats results in increased expression of SCG2 mRNA] (PMID 28572628)
- [Dibutyl Phthalate co-treated with Diethylhexyl Phthalate co-treated with vinclozolin co-treated with prochloraz co-treated with procymidone co-treated with Linuron co-treated with epoxiconazole co-treated with Dichlorodiphenyl Dichloroethylene] results in decreased expression of SHANK2 mRNA (PMID 25607892)
- Dichlorodiphenyl Dichloroethylene analog inhibits the reaction [Dihydrotestosterone binds to SHBG protein] (PMID 9171990)
- [Dibutyl Phthalate co-treated with Diethylhexyl Phthalate co-treated with vinclozolin co-treated with prochloraz co-treated with procymidone co-treated with Linuron co-treated with epoxiconazole co-treated with Dichlorodiphenyl Dichloroethylene] results in decreased expression of SLC1A2 mRNA (PMID 25607892)
- [Dibutyl Phthalate co-treated with Diethylhexyl Phthalate co-treated with vinclozolin co-treated with prochloraz co-treated with procymidone co-treated with Linuron co-treated with epoxiconazole co-treated with Dichlorodiphenyl Dichloroethylene] results in decreased expression of SLC1A6 mRNA (PMID 25607892)
- [Dichlorodiphenyl Dichloroethylene co-treated with Estradiol] promotes the reaction [SLC6A3 protein affects the export of Dopamine] (PMID 19479021)
- Dichlorodiphenyl Dichloroethylene inhibits the reaction [SLC6A3 protein affects the export of Dopamine] (PMID 19479021)
- [Dibutyl Phthalate co-treated with Diethylhexyl Phthalate co-treated with vinclozolin co-treated with prochloraz co-treated with procymidone co-treated with Linuron co-treated with epoxiconazole co-treated with Dichlorodiphenyl Dichloroethylene] results in decreased expression of SLIT1 mRNA (PMID 25607892)
- Dichlorodiphenyl Dichloroethylene inhibits the reaction [Dietary Fats results in increased expression of SNAP25 mRNA] (PMID 28572628)
- [Polychlorinated Biphenyls co-treated with Dichlorodiphenyl Dichloroethylene co-treated with Dichlorodiphenyldichloroethane co-treated with DDT co-treated with Chlordan co-treated with nonachlor] inhibits the reaction [Fish Oils results in increased expression of SOD1 mRNA] (PMID 28659405)
- Dietary Fats inhibits the reaction [Dichlorodiphenyl Dichloroethylene results in increased expression of SOD2 protein] (PMID 31022254)
- Dietary Fats promotes the reaction [Dichlorodiphenyl Dichloroethylene results in increased expression of SOD2 protein] (PMID 31022254)
- [Dibutyl Phthalate co-treated with Diethylhexyl Phthalate co-treated with vinclozolin co-treated with prochloraz co-treated with procymidone co-treated with Linuron co-treated with epoxiconazole co-treated with Dichlorodiphenyl Dichloroethylene] results in decreased expression of SPTBN2 mRNA (PMID 25607892)
- Dichlorodiphenyl Dichloroethylene inhibits the reaction [Dietary Fats results in increased expression of SST mRNA] (PMID 28572628)
- [Pesticides co-treated with Dichlorodiphenyl Dichloroethylene co-treated with Phthalic Acids] results in decreased expression of STAR mRNA (PMID 34000504)
- [Dibutyl Phthalate co-treated with Diethylhexyl Phthalate co-treated with vinclozolin co-treated with prochloraz co-treated with procymidone co-treated with Linuron co-treated with epoxiconazole co-treated with Dichlorodiphenyl Dichloroethylene] results in increased expression of STMN2 mRNA (PMID 25607892)
- [Dibutyl Phthalate co-treated with Diethylhexyl Phthalate co-treated with vinclozolin co-treated with prochloraz co-treated with procymidone co-treated with Linuron co-treated with epoxiconazole co-treated with Dichlorodiphenyl Dichloroethylene] results in decreased expression of STS mRNA (PMID 25607892)
- [Dibutyl Phthalate co-treated with Diethylhexyl Phthalate co-treated with vinclozolin co-treated with prochloraz co-treated with procymidone co-treated with Linuron co-treated with epoxiconazole co-treated with Dichlorodiphenyl Dichloroethylene] results in increased expression of STXBP1 mRNA (PMID 25607892)
- [Dibutyl Phthalate co-treated with Diethylhexyl Phthalate co-treated with vinclozolin co-treated with prochloraz co-treated with procymidone co-treated with Linuron co-treated with epoxiconazole co-treated with Dichlorodiphenyl Dichloroethylene] results in increased expression of SYNGAP1 mRNA (PMID 25607892)
- [Dibutyl Phthalate co-treated with Diethylhexyl Phthalate co-treated with vinclozolin co-treated with prochloraz co-treated with procymidone co-treated with Linuron co-treated with epoxiconazole co-treated with Dichlorodiphenyl Dichloroethylene] affects the expression of SYP mRNA (PMID 25607892)
- [2,4,5,2',4',5'-hexachlorobiphenyl co-treated with Dichlorodiphenyl Dichloroethylene] results in decreased expression of TG protein (PMID 24878560)
- [Dibutyl Phthalate co-treated with Diethylhexyl Phthalate co-treated with vinclozolin co-treated with prochloraz co-treated with procymidone co-treated with Linuron co-treated with epoxiconazole co-treated with Dichlorodiphenyl Dichloroethylene] results in increased expression of TGFB1 mRNA (PMID 25607892)
- [Plasticizers co-treated with Fungicides, Industrial co-treated with Linuron co-treated with enzacamene co-treated with octylmethoxycinnamate co-treated with Dichlorodiphenyl Dichloroethylene co-treated with butylparaben co-treated with Acetaminophen] results in decreased expression of TH mRNA (PMID 34383603)
- [2,4,5,2',4',5'-hexachlorobiphenyl co-treated with Dichlorodiphenyl Dichloroethylene] results in increased expression of THRA mRNA (PMID 24878560)
- [2,4,5,2',4',5'-hexachlorobiphenyl co-treated with Dichlorodiphenyl Dichloroethylene] results in increased expression of THRB mRNA (PMID 24878560)
- [2,4,5,2',4',5'-hexachlorobiphenyl co-treated with Dichlorodiphenyl Dichloroethylene] results in increased expression of TRHR mRNA (PMID 24878560)
- [Dibutyl Phthalate co-treated with Diethylhexyl Phthalate co-treated with vinclozolin co-treated with prochloraz co-treated with procymidone co-treated with Linuron co-treated with epoxiconazole co-treated with Dichlorodiphenyl Dichloroethylene] results in increased expression of TSC2 mRNA (PMID 25607892)
- [2,4,5,2',4',5'-hexachlorobiphenyl co-treated with Dichlorodiphenyl Dichloroethylene] results in decreased expression of TSHB protein (PMID 24878560)
- [2,4,5,2',4',5'-hexachlorobiphenyl co-treated with Dichlorodiphenyl Dichloroethylene] results in decreased expression of TTR protein (PMID 24878560)
- Dichlorodiphenyl Dichloroethylene promotes the reaction [Dietary Fats results in increased expression of UCP2 mRNA] (PMID 31022254)
- Dichlorodiphenyl Dichloroethylene promotes the reaction [Dietary Fats results in increased expression of UCP2 protein] (PMID 31022254)
- Dietary Fats inhibits the reaction [Dichlorodiphenyl Dichloroethylene results in increased expression of UCP2 mRNA] (PMID 31022254)
- Dietary Fats inhibits the reaction [Dichlorodiphenyl Dichloroethylene results in increased expression of UCP2 protein] (PMID 31022254)
- [2,4,5,2',4',5'-hexachlorobiphenyl co-treated with Dichlorodiphenyl Dichloroethylene] results in increased expression of UGT2B17 mRNA (PMID 24878560)
- [Dibutyl Phthalate co-treated with Diethylhexyl Phthalate co-treated with vinclozolin co-treated with prochloraz co-treated with procymidone co-treated with Linuron co-treated with epoxiconazole co-treated with Dichlorodiphenyl Dichloroethylene] results in decreased expression of UNC5B mRNA (PMID 25607892)

Effects on cell and tissue processes:
- [[Plasticizers co-treated with Fungicides, Industrial co-treated with Linuron co-treated with enzacamene co-treated with octylmethoxycinnamate co-treated with Dichlorodiphenyl Dichloroethylene co-treated with butylparaben co-treated with Acetaminophen] affects ovarian follicle development] which results in decreased antral ovarian follicle growth, in Ovarian Follicle (PMID 34383603)
- Dichlorodiphenyl Dichloroethylene results in increased apoptotic mitochondrial changes, in Testis (PMID 25410718)
- Dichlorodiphenyl Dichloroethylene results in increased apoptotic process, in PC12 Cells (PMID 24576310)
- Dichlorodiphenyl Dichloroethylene promotes the reaction [Dietary Fats results in increased carnitine metabolic process, CoA-linked], in Mitochondria, Liver (PMID 31022254)
